Organism: Chlamydia pneumoniae (Chlamydophila pneumoniae)

Member: Phosphoenolpyruvate carboxykinase [GTP], gene pckG (CPn_0851), UniProt Q9Z755, EC 4.1.1.32
  oxaloacetate + GTP = phosphoenolpyruvate + GDP + CO2 [RHEA:10388]
  Cofactors: Mn(2+)
  Location: Cytoplasm
  Function: Catalyzes the conversion of oxaloacetate (OAA) to phosphoenolpyruvate (PEP), the rate-limiting step in the metabolic pathway that produces glucose from lactate and other precursors derived from the citric acid cycle.
  Evidence for the pathway: by sequence model
Member: Glucose-6-phosphate isomerase, gene pgi (CPn_1025), UniProt Q9Z6N4, EC 5.3.1.9
  alpha-D-glucose 6-phosphate = beta-D-fructose 6-phosphate [RHEA:11816]
  Location: Cytoplasm
  Evidence for the pathway: by sequence model
Member: Triosephosphate isomerase, gene tpiA (CPn_1063), UniProt Q9Z6J6, EC 5.3.1.1
  D-glyceraldehyde 3-phosphate = dihydroxyacetone phosphate [RHEA:18585]
  Location: Cytoplasm
  Evidence for the pathway: by sequence model

Pathway: gluconeogenesis (carbohydrate biosynthesis) in Chlamydia pneumoniae (Chlamydophila pneumoniae).
